KMUP 880602
Cavia, Comparative Toxicogenomics Database, MeSH C466918

Interactions in context:
- KMUP 880602 binds to and results in decreased activity of ADRB1 protein (PMID 12021574)
- KMUP 880602 binds to and results in decreased activity of ADRB2 protein (PMID 12021574)
